MNXR132184: cyclomaltodextrin glucanotransferase

Reaction: Starch (MNXM725899) = gamma-cyclodextrin (MNXM737988)
Not balanced or not checked.
Compounds:
- Starch (MNXM725899; sabiorkM:3044), C12H20O11*2, charge 0, SMILES [*]OC1OC(CO)C(OC2OC(CO)C(O[*])C(O)C2O)C(O)C1O
- gamma-cyclodextrin (MNXM737988; chebi:495056), C48H80O40, charge 0, SMILES OC[C@H]1O[C@@H]2O[C@H]3[C@H](O)[C@@H](O)[C@@H](O[C@H]4[C@H](O)[C@@H](O)[C@@H](O[C@H]5[C@H](O)[C@@H](O)[C@@H](O[C@H]6[C@H](O)[C@@H](O)[C@@H](O[C@H]7[C@H](O)[C@@H](O)[C@@H](O[C@H]8[C@H](O)[C@@H](O)[C@@H](O[C@H]9[C@H](O)[C@@H](O)[C@@H](O[C@H]1[C@H](O)[C@H]2O)O[C@@H]9CO)O[C@@H]8CO)O[C@@H]7CO)O[C@@H]6CO)O[C@@H]5CO)O[C@@H]4CO)O[C@@H]3CO
EC numbers: 2.4.1.19 (cyclomaltodextrin glucanotransferase)

The same reaction in each source database:
- SABIO-RK 13626: Starch = gamma-Cyclodextrin
